# 1-O-alkyl-2-acyl-sn-glycero-3-phosphocholine

SwissLipids class SLM:000000574.
Abbreviation: PC(O-)
Synonyms: Phosphatidylcholine(O-)
Parent class: 1-O-alkyl-2-acyl-glycero-3-phosphocholine
Formula: C9H18NO7PR2
SMILES: C[N+](C)(C)CCOP([O-])(=O)OC[C@@H](CO[*])OC([*])=O
ChEBI: CHEBI:36702
Subclasses: 1-O-alkyl-2-acetyl-sn-glycero-3-phosphocholine
Lipid structures in the class: 1519